CUTC (Homo sapiens): relations recorded in Comparative Toxicogenomics Database
Pathway Commons computed the links between genes from records about chemicals. Many just mean that two genes share a chemical or a treatment in the cited papers.

CUTC has its expression controlled by INS [PMID 28628672]; TP53 [PMID 15016801].
CUTC has its state changed by OGA.
CUTC is affected by 3-isobutyl-1-methyl-7H-xanthine [PMID 28628672]; 5-fluorouracil; N(alpha)-methyl-L-tryptophan [PMID 31054353]; Selenium [PMID 19244175]; Vitamin E [PMID 19244175]; aristolochic acid A [PMID 33212167]; benzo[a]pyrene diol epoxide I [PMID 20382639]; bisphenol A [PMID 28628672]; cisplatin [PMID 27392435]; copper(II) sulfate [PMID 19549813, 20599845]; cyclosporin A [PMID 27989131]; dexamethasone [PMID 25047013, 28628672]; dicrotophos [PMID 28302478]; enzyme inhibitor [PMID 23301498]; ethyl methanesulfonate [PMID 23649840]; formaldehyde [PMID 23649840]; indometacin [PMID 28628672]; ivermectin [PMID 32959892]; leflunomide [PMID 28988120]; paracetamol [PMID 29067470]; quercetin [PMID 21632981]; silicon dioxide [PMID 25351596]; sodium arsenite [PMID 17879257]; sunitinib [PMID 31533062]; trichostatin A [PMID 28542535].
CUTC is affected by valproic acid [PMID 29154799].